UDP-D-xylose:beta-D-glucoside alpha-1,3-D-xylosyltransferase
EC 2.4.2.42
Class: Transferases > Glycosyltransferases > Pentosyltransferases
Systematic name: UDP-alpha-D-xylose:[protein with EGF-like domain]-3-O-(beta-D-glucosyl)-L-serine 3-alpha-D-xylosyltransferase (configuration-retaining)
Also called: beta-glucoside alpha-1,3-xylosyltransferase; UDP-alpha-D-xylose:beta-D-glucoside 3-alpha-D-xylosyltransferase; GXYLT1 (gene name); GXYLT2 (gene name)

Reaction:
- UDP-alpha-D-xylose + [protein with EGF-like domain]-3-O-(beta-D-glucosyl)-L-serine = UDP + [protein with EGF-like domain]-3-O-[alpha-D-xylosyl-(1->3)-beta-D-glucosyl]-L-serine

Reactions in KEGG:
- UDP-D-xylose + G13051 <=> UDP + G03532 (R09290)

Substrates:
- UDP-alpha-D-xylose; [protein with EGF-like domain]-3-O-(beta-D-glucosyl)-L-serine

Products:
- UDP; [protein with EGF-like domain]-3-O-[alpha-D-xylosyl-(1->3)-beta-D-glucosyl]-L-serine

Pathways:
- Other types of O-glycan biosynthesis (map00514)

Comment:
- The enzyme, found in animals and insects, is involved in the biosynthesis of the alpha-D-xylosyl-(1->3)-alpha-D-xylosyl-(1->3)-beta-D-glucosyl trisaccharide on epidermal growth factor-like (EGF-like) domains [2,3]. When present on Notch proteins, the trisaccharide functions as a modulator of the signalling activity of this protein.

Orthologs:
- UDP-D-xylose:beta-D-glucoside alpha-1,3-D-xylosyltransferase (GXYLT, K13676): human GXYLT1, GXYLT2

History:
- EC 2.4.2.42 created 2010, modified 2020

References:
- Omichi K et al. Presence of UDP-D-xylose: beta-D-glucoside alpha-1,3-D-xylosyltransferase involved in the biosynthesis of the Xyl alpha 1-3Glc beta-Ser structure of glycoproteins in the human hepatoma cell line HepG2. Eur J Biochem 245:143-6 (1997) PMID:9128735
- Ishimizu T et al. Purification and substrate specificity of UDP-D-xylose:beta-D-glucoside alpha-1,3-D-xylosyltransferase involved in the biosynthesis of the Xyl alpha1-3Xyl alpha1-3Glc beta1-O-Ser on epidermal growth factor-like domains. J Biochem 141:593-600 (2007) PMID:17317689
- Sethi MK et al. Identification of glycosyltransferase 8 family members as xylosyltransferases acting on O-glucosylated notch epidermal growth factor repeats. J Biol Chem 285:1582-6 (2010) PMID:19940119
